Reaction catalysed:
- N-acetyl-alpha-D-glucosaminyl-di-trans,octa-cis-undecaprenyl diphosphate + UDP-alpha-D-glucose = beta-D-Glc-(1->3)-alpha-D-GlcNAc-di-trans,octa-cis-undecaprenyl diphosphate + UDP + H(+)
Rhea reactions: N-acetyl-alpha-D-glucosaminyl-di-trans,octa-cis-undecaprenyl diphosphate + UDP-alpha-D-glucose = beta-D-Glc-(1->3)-alpha-D-GlcNAc-di-trans,octa-cis-undecaprenyl diphosphate + UDP + H(+) (RHEA:36755)
Cofactors recorded on its proteins: Mn(2+) (2), Mg(2+) (2)
Pathways recorded on its proteins:
- Bacterial outer membrane biogenesis; lipopolysaccharide biosynthesis (2)

Swiss-Prot proteins (2 in 1 organisms):
- Escherichia coli: wfaP (Q077R2), wfgD (B5L3F2)

This is EC 2.4.1.305, UDP-Glc:alpha-D-GlcNAc-glucosaminyl-diphosphoundecaprenol beta-1,3-glucosyltransferase.
Class: Transferases (EC 2.-.-.-) > Glycosyltransferases (EC 2.4.-.-) > Hexosyltransferases (EC 2.4.1.-)
Comments:
- The enzyme is involved in the the biosynthesis of the O-polysaccharide repeating unit of the bacterium Escherichia coli serotype O56 and serotype O152.
